Relations of Homo sapiens ZFP37 in Comparative Toxicogenomics Database, through Pathway Commons
This database curates links between chemicals and genes. Its gene-to-gene pairs are inferred by rule, often only because both genes are linked to the same chemical, so the cited papers may not show a direct effect.

ZFP37 has its expression controlled by NOG [PMID 27188386].
ZFP37 is affected by N(alpha)-methyl-L-tryptophan [PMID 31054353]; acetaldehyde [PMID 23416264]; benzo[a]pyrene [PMID 27901495]; bisphenol A [PMID 31601247]; cisplatin [PMID 27392435]; copper(II) sulfate [PMID 19549813]; dorsomorphin [PMID 27188386]; fulvestrant [PMID 31601247]; paracetamol [PMID 26690555]; phenylmercury acetate [PMID 26272509, 27188386]; quercetin [PMID 21632981]; sunitinib [PMID 31533062]; testosterone enanthate [PMID 17440010]; trichostatin A [PMID 26272509, 27188386]; urethane [PMID 28818685]; valproic acid [PMID 17963808, 23179753, 25979313, 27188386, 28001369].